Synthetic Pathway of GlcNAc Polymers
Targeting and Suppression
of Survivin in Cancer Cells
Based on the Interaction of Cell Surface Vimentin with N‑Acetylglucosamine-Bearing Polymers. Karera Kitagawa, et al. ACS Omega. 2025 Aug 13;10(33). PMC12392017, F1
